# PARVB
Organism: Homo sapiens

Complexes listed under this subunit:
- PARVB x6 [PDB; PDB:4edl, PDB:4edm]
- PARVB-ARHGEF6 complex: ARHGEF6, PARVB [CORUM, Compleat; PMID 15897874]
- Dysferlin-affixin complex: DYSF, PARVB [CORUM, Compleat; PMID 15835269]